Tryptophan degradation ( Tryptophan degradation )

Organism: Homo sapiens
Source: INOH (Pathway Commons 12) MI0036840; GO: obsolete L-tryptophan metabolic process (GO:0006568)

Child pathways:
- NAD+ + (S)-3-Hydroxy-butanoyl-CoA = NADH + Acetoacetyl-CoA ( Tryptophan degradation ) (followed by: )
- 2 Acetyl-CoA = CoA + Acetoacetyl-CoA ( Tryptophan degradation )

Steps, following the curated links (steps without a link are placed after those that make their inputs):

Reaction 1: Oxidation/reduction
O2 + 5,6,7,8-Tetrahydro-biopterin + L-Tryptophan => 5-Hydroxy-L-tryptophan + 6,7-Dihydro-biopterin + H2O
Compartment: cell
Catalyst: TPH1
Leads to: step 2, step 12

Reaction 2: Lyase process
5-Hydroxy-L-tryptophan => Serotonin + CO2
Compartment: cell
Catalyst: DDC
Leads to: step 11, step 3, step 6

Reaction 3: Transference
Acetyl-CoA + Serotonin => N-Acetyl-serotonin + CoA
Compartment: cell
Catalyst: AANAT
Where:
  CoA = coenzyme A
Leads to: step 4

Reaction 4: Methylation reaction
S-Adenosyl-L-methionine + N-Acetyl-serotonin => S-Adenosyl-L-homocysteine + Melatonin
Compartment: cell
Catalyst: ASMT
Leads to: step 5

Reaction 5: Oxidation/reduction
Reduced flavoprotein + O2 + Melatonin => Oxidized flavoprotein + 6-Hydroxy-melatonin + H2O
Compartment: cell
Catalyst: CYP3A43 | CYP2J2 | CYP3A5 | CYP19A1 | CYP2D6 | CYP2C18 | CYP2C8 | CYP2E1 | CYP2B6 | CYP4B1 | CYP1B1 | CYP4F11 | CYP2C9 | CYP2A6 | CYP2C19 | CYP4F12 | CYP2A13 | CYP2A7 | CYP1A1 | CYP4F8 | CYP3A7 | CYP2F1 | CYP1A2 | CYP3A4

Reaction 6: Oxidation/reduction
Serotonin + O2 + H2O => NH3 + 5-Hydroxy-indole-acetaldehyde + H2O2
Compartment: cell
Catalyst: MAOB | MAOA
Where:
  5-Hydroxy-indole-acetaldehyde = (5-hydroxyindol-3-yl)acetaldehyde
Leads to: step 8, step 7

Reaction 7: Oxidation/reduction
5-Hydroxy-indole-acetaldehyde + NAD+ + H2O => NADH + 5-Hydroxy-indole-acetic acid
Compartment: cell
Catalyst: ALDH9A1 | ALDH7A1 | ALDH2 | ALDH1B1 | ALDH1A2 | ALDH1A1 | ALDH3A2
Where:
  5-Hydroxy-indole-acetic acid = (5-hydroxyindol-3-yl)acetic acid
Leads to: step 10, step 9

Reaction 8: Oxidation/reduction
O2 + H2O + 5-Hydroxy-indole-acetaldehyde => 5-Hydroxy-indole-acetic acid + H2O2
Compartment: cell
Catalyst: AOX1
Leads to: step 10, step 9

Reaction 9: Ligation
ATP + Glycine + 5-Hydroxy-indole-acetic acid => 5-Hydroxy-indole-acetylglycine + Orthophosphate + ADP
Compartment: cell
Catalyst: MDM2 | NFX1 | RNF25 | UBE3A

Reaction 10: Methylation reaction
5-Hydroxy-indole-acetic acid + S-Adenosyl-L-methionine => S-Adenosyl-L-homocysteine + 5-Methoxy-indole-acetic acid
Compartment: cell
Catalyst: ASMT
Where:
  5-Methoxy-indole-acetic acid = 5-methoxyindole-3-acetic acid

Reaction 11: Methylation reaction
S-Adenosyl-L-methionine + Serotonin => N-Methyl-serotonin + S-Adenosyl-L-homocysteine
Compartment: cell
Catalyst: INMT

Reaction 12: Oxidation/reduction
5-Hydroxy-L-tryptophan + O2 => 5-Hydroxy-N-formyl-kynurenine
Compartment: cell
Catalyst: INDO (IDO1)
Leads to: step 13

Reaction 13: Hydrolysis
5-Hydroxy-N-formyl-kynurenine + H2O => Formic acid + 5-Hydroxy-kynurenine
Compartment: cell
Catalyst: AFMID
Where:
  5-Hydroxy-kynurenine = 5-hydroxy-L-kynurenine
Leads to: step 14

Reaction 14: Lyase process
5-Hydroxy-kynurenine => CO2 + 5-Hydroxy-kynurenamine
Compartment: cell
Catalyst: DDC

Reaction 15: Oxidation/reduction
L-Kynurenine + NADPH + O2 => 3-Hydroxy-L-kynurenine + H2O + NADP+
Compartment: cell
Catalyst: KMO
Leads to: step 16

Reaction 16: Hydrolysis
3-Hydroxy-L-kynurenine + H2O => L-Alanine + 3-Hydroxy-anthranilic acid
Compartment: cell
Catalyst: KYNU
Leads to: step 17, step 20

Reaction 17: Oxidation/reduction
3-Hydroxy-anthranilic acid + O2 => 2-Amino-3-carboxy-muconate semialdehyde
Compartment: cell
Catalyst: HAAO
Where:
  2-Amino-3-carboxy-muconate semialdehyde = cis,cis-2-amino-3-(3-oxoprop-1-enyl)but-2-enedioic acid
Leads to: step 19, step 18

Reaction 18: Lyase process
2-Amino-3-carboxy-muconate semialdehyde => CO2 + 2-Amino-muconate semialdehyde
Compartment: cell
Catalyst: ACMSD
Where:
  2-Amino-muconate semialdehyde = 2-aminomuconic 6-semialdehyde

Reaction 19: Nonenzymatic reaction
2-Amino-3-carboxy-muconate semialdehyde => 2,3-Pyridine-dicarboxylic acid + H2O
Compartment: cell
Where:
  2,3-Pyridine-dicarboxylic acid = quinolinic acid

Reaction 20: Oxidation/reduction
2 3-Hydroxy-anthranilic acid => Cinnavalininic acid
Compartment: cell
Catalyst: CAT
Where:
  Cinnavalininic acid = Cinnavalininate

Reaction 21: Lyase process
L-Tryptophan => Tryptamine + CO2
Compartment: cell
Catalyst: DDC
Leads to: step 25, step 23, step 22

Reaction 22: Oxidation/reduction
O2 + Tryptamine + H2O => H2O2 + Indole-3-acetaldehyde + NH3
Compartment: cell
Catalyst: MAOA | MAOB
Where:
  Indole-3-acetaldehyde = indol-3-ylacetaldehyde
Leads to: step 24

Reaction 23: Oxidation/reduction
O2 + Tryptamine + H2O => Indole-3-acetaldehyde + H2O2 + NH3
Compartment: cell
Catalyst: AOC3 | AOC2 | ABP1 (AOC1)
Leads to: step 24

Reaction 24: Oxidation/reduction
Indole-3-acetaldehyde + H2O + NAD+ => Indole-3-acetic acid + NADH
Compartment: cell
Catalyst: ALDH1A1 | ALDH1B1 | ALDH3A2 | ALDH1A2 | ALDH7A1 | ALDH9A1 | ALDH2

Reaction 25: Methylation reaction
S-Adenosyl-L-methionine + Tryptamine => N-Methyl-tryptamine + S-Adenosyl-L-homocysteine
Compartment: cell
Catalyst: INMT

Reaction 26: Lyase process
(S)-3-Hydroxy-butanoyl-CoA => H2O + Crotonoyl-CoA
Compartment: cell
Catalyst: EHHADH | ECHS1 | HADHA

Reaction 27: Oxidation/reduction
L-Tryptophan + O2 => N-Formyl-L-kynurenine
Compartment: cell
Catalyst: TDO2

Reaction 28: Oxidation/reduction
Acceptor + Glutaryl-CoA => CO2 + Reduced acceptor + Crotonoyl-CoA
Compartment: cell
Catalyst: GCDH
Where:
  Reduced acceptor = hydrogen donor

Reaction 29: Ligation
tRNA(Trp) + ATP + L-Tryptophan => AMP + Pyrophosphate + L-Tryptophanyl-tRNA(Trp)
Compartment: cell
Catalyst: WARS2 | WARS (WARS1)
Where:
  L-Tryptophanyl-tRNA(Trp) = Trp-tRNA(Trp)

Reaction 30: Hydrolysis
H2O + L-Kynurenine => Anthranilic acid + L-Alanine
Compartment: cell
Catalyst: KYNU

Members (sub-pathways included) (64): AANAT, ACAT1, ACAT2, ACMSD, AFMID, ALDH1A1, ALDH1A2, ALDH1B1, ALDH2, ALDH3A2, ALDH7A1, ALDH9A1, AOC1, AOC2, AOC3, AOX1, ASMT, CAT, CYP19A1, CYP1A1, CYP1A2, CYP1B1, CYP2A13, CYP2A6, CYP2A7, CYP2B6, CYP2C18, CYP2C19, CYP2C8, CYP2C9, CYP2D6, CYP2E1, CYP2F1, CYP2J2, CYP3A4, CYP3A43, CYP3A5, CYP3A7, CYP4B1, CYP4F11, CYP4F12, CYP4F8, DDC, ECHS1, EHHADH, GCDH, HAAO, HADH, HADHA, HSD17B10, IDO1, INMT, KMO, KYNU, MAOA, MAOB, MDM2, NFX1, RNF25, TDO2, TPH1, UBE3A, WARS1, WARS2